7 reactions in ModelSEED biochemistry, ordered through shared intermediates.

1. rxn25302 | RXN-9012.c | Gypsogenin + UDP-GLUCOSE <=> UDP + gypsogenin-28-beta-D-glucoside | EC 2.4.1.-; dG'0 2.0 +/- 0.6 kcal/mol (eQuilibrator)
2. rxn37392 | RXN-9012.c.metaexp.CPD-12575 | UDP-glucose + Gypsogenin <=> UDP + gypsogenin-28-beta-D-glucoside | EC 2.4.1.-; dG'0 2.7 +/- 0.7 kcal/mol (eQuilibrator)
3. rxn25306 | RXN-9014.c | 16-alpha-hydroxygypsogenate + UDP-GLUCOSE <=> UDP + 16-alpha--hydroxygypsogenic acid-28-beta-D-glucoside | EC 2.4.1.-; dG'0 2.4 +/- 0.6 kcal/mol (eQuilibrator)
4. rxn37394 | RXN-9014.c.metaexp.CPD-12575 | UDP-glucose + 16-alpha-hydroxygypsogenate <=> UDP + 16-alpha--hydroxygypsogenic acid-28-beta-D-glucoside | EC 2.4.1.-; dG'0 3.1 +/- 0.7 kcal/mol (eQuilibrator)
5. rxn42880 | unnamed reaction | 3 O2 + Caryophyllin + 3 Reduced flavin <=> 4 H2O + 4 H+ + 3 Flavin + gypsogenate
6. rxn25304 | RXN-9013.c | gypsogenate + UDP-GLUCOSE <=> UDP + gypsogenate-28-beta-D-glucoside | EC 2.4.1.-; dG'0 2.4 +/- 0.6 kcal/mol (eQuilibrator)
7. rxn37393 | RXN-9013.c.metaexp.CPD-12575 | UDP-glucose + gypsogenate <=> UDP + gypsogenate-28-beta-D-glucoside | EC 2.4.1.-; dG'0 3.1 +/- 0.7 kcal/mol (eQuilibrator)

These steps belong to the MetaCyc pathway saponin biosynthesis III.
Classes: Triterpenoid Biosynthesis; Terpenoid Biosynthesis; Secondary Metabolite Biosynthesis